AMP biosynthesis via salvage pathway in Mycoplasma mobile (strain ATCC 43663 / 163K / NCTC 11711) (Mesomycoplasma mobile)

Class: Purine metabolism

Sub-pathway: AMP from ADP
Step 1 of 1: Adenylate kinase, gene adk (MMOB2550), UniProt Q6KI35, EC 2.7.4.3
  AMP + ATP = 2 ADP [RHEA:12973]
  Location: Cytoplasm
  Function: Catalyzes the reversible transfer of the terminal phosphate group between ATP and AMP. Plays an important role in cellular energy homeostasis and in adenine nucleotide metabolism.
  Evidence for the pathway: by sequence model

Sub-pathway: AMP from adenine
Step 1 of 1: Adenine phosphoribosyltransferase, gene apt (MMOB1980), UniProt Q6KI92, EC 2.4.2.7
  AMP + diphosphate = 5-phospho-alpha-D-ribose 1-diphosphate + adenine [RHEA:16609]
  Location: Cytoplasm
  Evidence for the pathway: by sequence model
